Soluble calcium-activated nucleotidase 1 (CANT1, UniProt Q8WVQ1)

Organism: Homo sapiens
Cofactors: Calcium
EC: 3.6.1.6

Function
Calcium-dependent nucleotidase with a preference for UDP. The order of activity with different substrates is UDP > GDP > UTP > GTP. Has very low activity towards ADP and even lower activity towards ATP. Does not hydrolyze AMP and GMP. Involved in proteoglycan synthesis.

Reactions catalysed
Uridine 5'-diphosphate + Water => Uridine 5'-monophosphate + Phosphoric acid
Uridine triphosphate + Water => Uridine 5'-diphosphate + Phosphoric acid
Uridine 5'-diphosphate + Water => Uridine 5'-monophosphate + Phosphate
Uridine triphosphate + Water => Uridine 5'-diphosphate + Phosphate
Cytidine triphosphate + Water => N-Acetyllactosamine + Phosphate
Cytidine triphosphate + Water => CDP + Phosphate
CDP + Water => Cytidine monophosphate + Phosphate
dTDP + Water => 5-Thymidylic acid + Phosphate
Thymidine 5'-triphosphate + Water => dTDP + Phosphate